A human gene variant entry

Variations:
- mutations; OmimVar: 607201

Networks:
- Spliceosome (nt06547)

Diseases:
- Neurodevelopmental disorder with dysmorphic facies and skeletal and brain abnormalities (H03018)

This variant is HNRNPR mutation.
KEGG variant 10236v1, Homo sapiens
Type: Loss of function
Gene: HNRNPR  heterogeneous nuclear ribonucleoprotein R

References:
- Duijkers FA et al. HNRNPR Variants that Impair Homeobox Gene Expression Drive Developmental Disorders in Humans. Am J Hum Genet 104:1040-1059 (2019) doi:10.1016/j.ajhg.2019.03.024
